EC 2.5.1.9, riboflavin synthase (SABIO-RK enzyme)
Other names: 6,7-dimethyl-8-(1-D-ribityl)lumazine:6,7-dimethyl-8-(1-D-ribityl)lumazine 2,3-butanediyltransferase; heavy riboflavin synthase; light riboflavin synthase; riboflavin synthetase; riboflavine synthase; riboflavine synthetase
Class: Transferases > Transferring alkyl or aryl groups, other than methyl groups > Transferring alkyl or aryl groups, other than methyl groups

Reactions measured:
- 2 6,7-Dimethyl-8-(1-D-ribityl)lumazine <-> Riboflavin + 4-(1-D-Ribitylamino)-5-amino-2,6-dihydroxypyrimidine
- Phosphate + 6,7-Dimethyl-8-(1-D-ribityl)lumazine <-> D-Ribose 5-phosphate + 5-Amino-6-(5'-phosphoribitylamino)uracil
- 4-(1-D-Ribitylamino)-5-amino-2,6-dihydroxypyrimidine + (3S)-3,4-Dihydroxy-2-butanone 4-phosphate <-> Phosphate + 6,7-Dimethyl-8-(1-D-ribityl)lumazine
- 6,7-Bis(trifluoromethyl)-8-ribityllumazine hydrate + Riboflavin synthase <-> Enzyme-ligand complex